Protoporphyrin-IX biosynthesis in Roseobacter denitrificans (strain ATCC 33942 / OCh 114) (Erythrobacter sp. (strain OCh 114)) (Roseobacter denitrificans)

Class: Porphyrin-containing compound metabolism

Sub-pathway: coproporphyrinogen-III from 5-aminolevulinate
Step 4 of 4: Uroporphyrinogen decarboxylase, gene hemE (RD1_1284), UniProt Q16AR3, EC 4.1.1.37
  uroporphyrinogen III + 4 H(+) = coproporphyrinogen III + 4 CO2 [RHEA:19865]
  Location: Cytoplasm
  Evidence for the pathway: by sequence model
